Cisplatin-induced DNA lesions and repair mechanisms
DNA repair pathways and cisplatin resistance: an intimate relationship. Clarissa Ribeiro Reily Rocha, et al. Clinics (Sao Paulo). 2018;73(Suppl 1):e478s. PMC6113849, F3

Cisplatin-induced DNA lesions and repair mechanisms. A) The nucleotide excision repair (NER) pathway is responsible for removing cisplatin-induced DNA adducts (such as 1,2 and 1,3 intrastrand adducts), while the mismatch repair (MMR) pathway can recognize but not repair these adducts. B) Double-strand breaks are repaired by homologous recombination (HR) and nonhomologous end joining (NHEJ). The NER, HR, translesion synthesis (TLS) and Fanconi anemia (FA) pathways are involved in ICL repair. C) Schematic representation of lesion bypass of cisplatin-induced intrastrand crosslinks via the TLS pathway.

Candidate Homo sapiens genes, from OCR of the figure and alias matching: FUS, CXCL12, NR1H2
